Organism: Azotobacter vinelandii (strain DJ / ATCC BAA-1303)

Sub-pathway: CoA from (R)-pantothenate
Step 1 of 5: Type III pantothenate kinase, gene coaX (Avin_06060), UniProt C1DKJ6, EC 2.7.1.33
  (R)-pantothenate + ATP = (R)-4'-phosphopantothenate + ADP + H(+) [RHEA:16373]
  Cofactors: NH4(+), K(+)
  Location: Cytoplasm
  Evidence for the pathway: by sequence model
Step 4 of 5: Phosphopantetheine adenylyltransferase, gene coaD (Avin_03490), UniProt C1DIB2, EC 2.7.7.3
  (R)-4'-phosphopantetheine + ATP + H(+) = 3'-dephospho-CoA + diphosphate [RHEA:19801]
  Cofactors: Mg(2+)
  Location: Cytoplasm
  Function: Reversibly transfers an adenylyl group from ATP to 4'-phosphopantetheine, yielding dephospho-CoA (dPCoA) and pyrophosphate.
  Evidence for the pathway: by sequence model

Pathway: coenzyme A biosynthesis (cofactor biosynthesis) in Azotobacter vinelandii (strain DJ / ATCC BAA-1303).
